Candidate Homo sapiens genes, from OCR of the figure and alias matching: PRKAR2B, PRKAR2A, PLCD3, MAPK10, PIK3CA, PLCB1, AKT1, PLCG1, MAPK13, PRKAR1B, PRKAR1A, PIK3R4, PLCG2, AKT2, PIK3R6, PRKACA, CREB5, MAPK11, PRKACG, MAPK3, PIK3R5, PIK3CB, MAPK9, MAPK12, PIK3R3, PLCB3, PRKACB, MAPK1, PLCD1, ATF2, CREM, MAPK8, CREB3L3, PLCD4, CREB3L2, PLCZ1, PLCE1, PLCB2, PIK3CG, AR, PLCB4, CREB3L1, CREB1, ATF1, MAPK14, CREB3L4, AKT3, PIK3CD, CREB3

Caption: A2AR and A2BR activation increase cyclic AMP (cAMP) levels with subsequent activation of the PKA → CREB pathway to increase transcription of cAMP-regulated genes, while A1R and A3R activation decrease cAMP levels. In addition to mediating gene expression via cAMP, adenosine receptor activation can also influence gene expression via the PI3K → Akt/PBK or PLC → MAPK pathways, among others not shown here. CREB, cAMP response element binding protein; MAPK, mitogen-activated protein kinase; PI3K, phosphatidylinositol 3-kinase; PLC, phospholipase C; PK, protein kinase.
Paper: Targeting of Adenosine Receptors in Ischemia-Reperfusion Injury. Victor E. Laubach, et al. Expert Opin Ther Targets. ;15(1):103-118. PMC3075429, Figure 1
Pathway figure: Targeting of Adenosine Receptors in Ischemia-Reperfusion Injury.
